Relations of Homo sapiens STK4 in PhosphoSitePlus, through Pathway Commons

STK4 controls phosphorylation of ABL1 [PMID 15696159, 16888623, 18794806, 19643477, 19804365, 23186163 and 1 more]; AURKB [PMID 14722118, 16565220, 16916643, 18032922, 18220336, 18243099 and 38 more]; BECN1 [PMID 24141421]; FOXO1 [PMID 18786403, 27251275, 32471246]; FOXO3 [PMID 16751106, 20028971, 20110348, 27251275]; GJA1 [PMID 15605363, 18065522, 19276368, 19664994, 21406692, 21437283 and 13 more]; H2AX [PMID 9488723, 10477747, 10734083, 12519769, 12607005, 12692309 and 248 more]; H2BC3 [PMID 12757711, 16462032, 16885155, 19747733, 21646345, 26759222 and 2 more]; IRF3 [PMID 27125670]; ITGA2 [PMID 18669648, 21983960, 23911959, 25814448, 27765911]; LATS1 [PMID 9545236, 11278283, 15688006, 18328708, 24362629, 25195862 and 23 more]; MAP1LC3B [PMID 31857374, 34146484]; MOB1A [PMID 9545236, 11278283, 18212344, 18328708, 18669648, 18691976 and 37 more]; MOB1B [PMID 9545236, 11278283, 18212344, 18328708, 18669648, 18691976 and 30 more]; NR3C1 [PMID 33744286]; NR4A1 [PMID 36623453]; PRDX1 [PMID 11986303, 16376335, 17287340, 21712546, 21983960, 23386615 and 3 more]; PRKAA1 [PMID 12391032, 12944390, 14511394, 14532170, 14614828, 14985505 and 110 more]; SIK3 [PMID 14976552, 19369195, 22588126, 22617229, 23186163, 25850435 and 4 more]; STK38 [PMID 12493777, 19836237, 22322096, 22445341, 23897809, 26057687 and 1 more]; TNNI3 [PMID 12044157, 18986304, 19366211, 22456184, 22972900, 24116014 and 4 more]; UNC5B [PMID 32929029].
STK4 has its phosphorylation controlled by ABL1 [PMID 17192257, 18707149, 19605366, 20007894, 20393185, 20562096 and 4 more]; AKT1 [PMID 11805089, 17726016, 18328708, 19369195, 19940129, 20028971 and 19 more]; CHEK1 [PMID 18212344, 18691976, 19369195, 20071362, 21851590, 22499768 and 4 more]; FGFR4 [PMID 17192257, 18707149, 19605366, 20007894, 20393185, 20562096 and 4 more]; MAPK8 [PMID 20028971].